Equation: (+)-abscisic acid D-glucopyranosyl ester + H2O = 2-cis-(+)-abscisate + beta-D-glucose + H(+)
Participants:
- (+)-abscisic acid D-glucopyranosyl ester: CHEBI:62436; formula C21H30O9, charge 0; SMILES CC1=CC(=O)CC(C)(C)[C@@]1(O)/C=C/C(C)=C\C(=O)OC1O[C@H](CO)[C@@H](O)[C@H](O)[C@H]1O
- H2O [water]: CHEBI:15377; formula H2O, charge 0; SMILES O
- 2-cis-(+)-abscisate [(+)-abscisate]: CHEBI:37569; formula C15H19O4, charge -1; SMILES CC1=CC(=O)CC(C)(C)[C@@]1(O)/C=C/C(C)=C\C(=O)[O-]
- beta-D-glucose [β-D-glucose]: CHEBI:15903; formula C6H12O6, charge 0; SMILES OC[C@H]1O[C@@H](O)[C@H](O)[C@@H](O)[C@@H]1O
- H(+) [hydron]: CHEBI:15378; formula H, charge 1; SMILES [H+]
Reaction SMILES (left to right): CC1=CC(=O)CC(C)(C)[C@@]1(O)/C=C/C(C)=C\C(=O)OC1O[C@H](CO)[C@@H](O)[C@H](O)[C@H]1O.[H]O[H]>>CC1=CC(=O)CC(C)(C)[C@@]1(O)/C=C/C(C)=C\C(=O)[O-].OC[C@H]1O[C@@H](O)[C@H](O)[C@@H](O)[C@@H]1O.[H+]
Status: approved, chemically balanced.

Enzymes curated in Swiss-Prot (1 proteins, 1 organisms):
- Arabidopsis thaliana (Mouse-ear cress): BGLU18 (Q9SE50; experimental; PMID:17923167)

Literature: PMID:16990135, PMID:17923167

Enzyme classification: EC 3.2.1.175, beta-D-glucopyranosyl abscisate beta-glucosidase
Gene Ontology function: GO:0051993 abscisic acid glucose ester beta-glucosidase activity
Cross-references: MetaCyc RXN-11469; KEGG R09723
Rhea entry RHEA:31347.
